Slc12a3: innate immunity interactions
Curated in InnateDB. Organism: Mus musculus.

- Stat4 interacts with Slc12a3 (transcriptional regulation; Slc12a3 dna). chromatin immunoprecipitation array, CD4-positive helper T cell, PMID 19710469